A KEGG ortholog group

Diseases:
  Early infantile epileptic encephalopathy (H00606)

Functional classification:
  KEGG Orthology (KO) > Not Included in Pathway or Brite > Unclassified: signaling and cellular processes > Signaling proteins

Name of this ortholog: trafficking kinesin-binding protein 1
KEGG ortholog K15369
Symbol: TRAK1

Genes in model organisms:
  Homo sapiens (human): TRAK1
  Mus musculus (house mouse): Trak1
  Drosophila melanogaster (fruit fly): milt
  Caenorhabditis elegans (nematode): trak-1
  Rattus norvegicus (rat): Trak1
  Danio rerio (zebrafish): hap1, trak1a

References:
  Brickley K et al. GRIF-1 and OIP106, members of a novel gene family of coiled-coil domain proteins: association in vivo and in vitro with kinesin. J Biol Chem 280:14723-32 (2005) PMID:15644324
  Zhang F et al. Identification of TRAK1 (Trafficking protein, kinesin-binding 1) as MGb2-Ag: a novel cancer biomarker. Cancer Lett 274:250-8 (2009) PMID:18986759
